Category: Laryngeal Squamous Cell Carcinoma
Organism: Homo sapiens
Source: DisGeNet, disease

Members (3):
1. ING1, PTEN, TNFRSF10B